Pmm1 (MGI:MGI:1353418)
GO-CAM causal activity model. Organism: Mus musculus.

Annotated activities:
- Pmm1 acts causally upstream of or within cellular response to leukemia inhibitory factor [expression pattern: PMID 20439489]
Other statements:
- Pmm1 (located in cytoplasm (part of Purkinje cell)) [direct assay: PMID 16115222]
- Pmm1 (located in neuronal cell body (part of Purkinje cell)) [direct assay: PMID 16115222]